ModelSEED biochemistry: EC 4.3.3

14 reactions.

Acetaldehyde + Aminoethanol => Diethanolamine
  diethanolamine ethanolamine-lyase (acetaldehyde-forming), rxn03682; EC 4.3.3.-; KEGG R05381; also called Diethanolamine Ethanolamine-lyase
Trolamine <=> Acetaldehyde + Diethanolamine
  triethanolamine diethanolamine-lyase (acetaldehyde-forming), rxn03683; EC 4.3.3.-; KEGG R05382; also called Triethanolamine Diethanolamine-lyase
NH3 + Protocatechuate => H2O + H+ + 4-hydroxylaminobenzoate
  R365-RXN.c, rxn20717; EC 4.3.3.-; MetaCyc R365-RXN
Tyramine + Protocatechualdehyde => H2O + H+ + norcraugsodine
  unnamed reaction, rxn41580; EC 4.3.3.-; MetaCyc RXN-18120
p-Nitrophenyl-3-ketovalidamine => p-Nitroaniline + 5D-(5/6)-5-C-(Hydroxymethyl)-2,6-dihydroxy-2-cyclohexen-1-one
  4-Nitrophenyl-3-ketovalidamine 4-nitroaniline-lyase, rxn03032; EC 4.3.3.1; KEGG R04367; MetaCyc 3-KETOVALIDOXYLAMINE-C-N-LYASE-RXN; Rhea 22768, 22769, 22770, 22771; also called 3-ketovalidoxylamine A C-N-lyase; 3-ketovalidoxylamine C-N-lyase; 4-nitrophenyl-3-ketovalidamine 4-nitroaniline-lyase [5-D-(5/6)-5-C-(hydroxymethyl)-2,6-dihydroxycyclohex-2-en-1-one-forming]; p-nitrophenyl-3-ketovalidamine p-nitroaniline lyase
Tryptamine + Secologanin => H2O + Strictosidine
  3-alpha(S)-Strictosidine tryptamine-lyase, rxn02655; EC 4.3.3.2; KEGG R03738; MetaCyc STRICTOSIDINE-SYNTHASE-RXN; Rhea 15013, 15014, 15015, 15016; also called 3-alpha(S)-strictosidine tryptamine-lyase (secologanin-forming); STR; strictosidine synthase; strictosidine synthetase
Tryptamine + Secologanin => H2O + Strictosidine
  STRICTOSIDINE-SYNTHASE-RXN, rxn31079; EC 4.3.3.2; KEGG R03738; MetaCyc STRICTOSIDINE-SYNTHASE-RXN; Rhea 15013, 15014, 15015, 15016; also called 3-alpha(S)-Strictosidine tryptamine-lyase; 3-alpha(S)-strictosidine tryptamine-lyase; 3-alpha(S)-strictosidine tryptamine-lyase (secologanin-forming); STR; obsolete duplicate of rxn02655
Secologanin + Dopamine => H2O + Deacetylisoipecoside
  deacetylisoipecoside dopamine-lyase, rxn04007; EC 4.3.3.3; KEGG R05750; MetaCyc 4.3.3.3-RXN; Rhea 21756, 21757, 21758, 21759; also called deacetylisoipecoside dopamine-lyase (secologanin-forming); deacetylisoipecoside synthase
Secologanin + Dopamine => H2O + Deacetylipecoside
  deacetylipecoside dopamine-lyase, rxn04006; EC 4.3.3.4; KEGG R05749; MetaCyc 4.3.3.4-RXN; Rhea 12296, 12297, 12298, 12299; also called deacetylipecoside dopamine-lyase (secologanin-forming); deacetylipecoside synthase
H2O + 4'-O-Demethylrebeccamycin <=> beta-D-Glucose + Dichloroarcyriaflavin A
  4'-demethylrebeccamycin D-glucose-lyase, rxn16412; EC 4.3.3.5; dG'0 -3.1 +/- 0.5 kcal/mol (eQuilibrator); KEGG R09568; MetaCyc RXN-10846; Rhea 27397, 27398, 27399, 27400; also called 4'-demethylrebeccamycin synthase; RebG; arcyriaflavin A N-glycosyltransferase
D-Glucose + Dichloroarcyriaflavin A <=> H2O + 4'-O-Demethylrebeccamycin
  unnamed reaction, rxn46459; EC 4.3.3.5; dG'0 3.2 +/- 0.5 kcal/mol (eQuilibrator); MetaCyc RXN-10846
L-Glutamine + ribose-5-phosphate + Glyceraldehyde3-phosphate => 3 H2O + Phosphate + Pyridoxal phosphate + L-Glutamate + H+
  pyridoxal 5'-phosphate synthase (glutamine hydrolyzing), rxn21635; EC 4.3.3.6; KEGG R10089; MetaCyc RXN-11322; Rhea 31507, 31508, 31509, 31510; also called D-ribose 5-phosphate,D-glyceraldehyde 3-phosphate pyridoxal 5'-phosphate-lyase; D-ribose 5-phosphate,D-glyceraldehyde 3-phosphate pyridoxal 5'-phosphate-lyase (glutamine-hydrolyzing); PdxST; glutamine amidotransferase subunit PdxT
NH3 + ribose-5-phosphate + Glyceraldehyde3-phosphate => 4 H2O + Phosphate + Pyridoxal phosphate + H+
  pyridoxal 5'-phosphate synthase (glutamine hydrolyzing), rxn23024; EC 4.3.3.6; KEGG R10088; MetaCyc RXN-12590; Rhea 26405, 26406, 26407, 26408; also called D-ribose 5-phosphate,D-glyceraldehyde 3-phosphate pyridoxal 5'-phosphate-lyase; PdxST
Pyruvate + L-Aspartate4-semialdehyde => H2O + H+ + (2S,4S)-4-Hydroxy-2,3,4,5-tetrahydrodipicolinate
  L-aspartate-4-semialdehyde hydro-lyase [adding pyruvate and cyclizing; (2S,4S)-4-hydroxy-2,3,4,5-tetrahydrodipicolinate-forming], rxn40037; EC 4.3.3.7; KEGG R10147; MetaCyc DIHYDRODIPICSYN-RXN; Rhea 34171, 34172, 34173, 34174; also called L-aspartate-4-semialdehyde hydro-lyase [adding pyruvate and cyclizing; (2S,4S)-4-hydroxy-2,3,4,5-tetrahydrodipicolinate-forming]